ISA2 (SGD:S000006271)
Organism: Saccharomyces cerevisiae S288C
Type: Gene Ontology causal activity model

Annotated activities:
- ISA2 has iron ion binding [direct assay: PMID 21987576]
- ISA2 acts in [4Fe-4S] cluster assembly (input LYS4; input ACO1) [mutant phenotype: PMID 21987576]
- ISA2 acts in [4Fe-4S] cluster assembly (part of mitochondrial respiratory chain complex III assembly) [mutant phenotype: PMID 40642800]
- ISA2 acts in iron-sulfur cluster assembly (input ACO1; input LEU1; input BIO2) [mutant phenotype: PMID 10913600]
- ISA2 acts in iron-sulfur cluster assembly [genetic interaction: PMID 10805735]
- ISA2 acts in biotin biosynthetic process [genetic interaction: PMID 17259550]
Other statements:
- ISA2 (located in mitochondrial intermembrane space) [direct assay: PMID 10805735]
- ISA2 (located in mitochondrial matrix) [direct assay: PMID 10913600]
- ISA2 (located in mitochondrion) [high throughput direct assay: PMID 16823961]